Pathway: D-alanine degradation
Organism: Sinorhizobium medicae (strain WSM419) (Ensifer medicae)

Class: Amino-acid degradation

Sub-pathway: NH(3) and pyruvate from D-alanine
Step 1 of 1: D-amino acid dehydrogenase, gene dadA (Smed_2093), UniProt A6UB96, EC 1.4.99.-
  a D-alpha-amino acid + A + H2O = a 2-oxocarboxylate + AH2 + NH4(+) [RHEA:18125]
  Cofactors: FAD
